Zdhhc3, zinc finger, DHHC-type containing 3 (Rattus norvegicus)

Lipid-related gene in the LIPID MAPS Proteome Database (LMP013200). Gene ID 301081. UniProt Q2TGK3.

Alternate names: palmitoyltransferase ZDHHC3; zinc finger, DHHC domain containing 3;
Map Location: 8q32
EC Number: 2.3.1.225
Catalytic Activity: Palmitoyl-CoA + [protein]-L-cysteine = [protein]-S-palmitoyl-L-cysteine + CoA
Similarity: Belongs to the DHHC palmitoyltransferase family
Similarity: Contains 1 DHHC-type zinc finger
Similarity: Contains DHHC-type zinc finger
GO function: protein-cysteine S-palmitoyltransferase activity (IEA); zinc ion binding (IEA)
GO process: protein palmitoylation (IEA); protein targeting (IEA)
GO component: Golgi apparatus (IEA); integral component of membrane (IEA)
Domains: Zinc finger, DHHC-type, palmitoyltransferase